maltose (Homo sapiens): relations recorded in HumanCyc
These relations were computed from reaction records, so a cited paper may support only one of the underlying steps.

maltose is produced from alpha-D-Glcp-(1->4)-alpha-D-Glcp-(1->4)-D-Glcp; starch.
maltose is used to produce D-glucopyranose [PMID 3049072, 3143729, 7018580, 12370436].